Relations of Homo sapiens SCARNA13 in Comparative Toxicogenomics Database, through Pathway Commons

SCARNA13 is affected by (+)-catechin [PMID 24763279]; 4,4'-sulfonyldiphenol [PMID 25912373]; doxorubicin [PMID 29803840]; picene [PMID 32251684]; sodium arsenite [PMID 29301061]; valproic acid [PMID 29154799].